Hydrocortisone
organism not stated, Comparative Toxicogenomics Database, MeSH D006854

Hydrocortisone results in increased activity of protein:
- HSD11B1 (PMID 19696010)
- NR3C2 (PMID 15199296)

Hydrocortisone results in increased secretion of protein:
- GCG (PMID 12386486)

Interactions in context:
- AKR1C1 protein results in increased reduction of Hydrocortisone (PMID 21276783)
- AKR1C2 protein results in increased reduction of Hydrocortisone (PMID 21276783)
- AKR1C3 protein results in increased reduction of Hydrocortisone (PMID 21276783)
- AKR1C4 protein results in increased reduction of Hydrocortisone (PMID 21276783)
- AKR1D1 protein results in increased reduction of Hydrocortisone (PMID 21276783)
- Budesonide inhibits the reaction [AKR1D1 protein results in increased reduction of Hydrocortisone] (PMID 21276783)
- flunisolide inhibits the reaction [AKR1D1 protein results in increased reduction of Hydrocortisone] (PMID 21276783)
- [Resveratrol results in decreased acetylation of CYP11A1 protein] which results in increased chemical synthesis of Hydrocortisone (PMID 22585829)
- CYP11B1 protein results in increased chemical synthesis of Hydrocortisone (PMID 22172629)
- HSD11B1 protein results in increased chemical synthesis of Hydrocortisone (PMID 15877012)
- [HSD11B1 protein results in increased metabolism of Cortisone] which results in increased chemical synthesis of Hydrocortisone (PMID 19696010)
- HSD11B1 results in increased abundance of Hydrocortisone (PMID 15199296)
- HSD11B1 results in increased metabolism of Hydrocortisone (PMID 9683905)
- HSD11B2 protein affects the metabolism of Hydrocortisone (PMID 15743993)
- HSD11B2 protein results in increased metabolism of Hydrocortisone (PMID 19696010)
- [HSD11B2 protein results in increased metabolism of Hydrocortisone] which results in increased chemical synthesis of Cortisone (PMID 19696010)
- HSD11B2 protein results in increased oxidation of Hydrocortisone (PMID 17515840)
- HSD11B2 results in increased metabolism of Hydrocortisone (PMID 9683905)
- Hydrocortisone binds to and results in increased activity of NR3C1 protein (PMID 15761029)
- [Hydrocortisone co-treated with perfluorooctane sulfonic acid] affects the activity of NR3C1 protein (PMID 26599974)
- [Patulin co-treated with Hydrocortisone] results in increased expression of NR3C1 mRNA (PMID 24995434)
- Hydrocortisone binds to and affects the activity of NR3C2 protein (PMID 15761029)
- [PRL protein co-treated with Aldosterone co-treated with Hydrocortisone] results in increased abundance of 2-amino-1-methyl-6-phenolimidazo(4,5-b)pyridine-DNA adduct (PMID 12473729)
- [PRL protein co-treated with Aldosterone co-treated with Hydrocortisone] results in increased susceptibility to 2-hydroxyamino-1-methyl-6-phenylimidazo(4,5-b)pyridine (PMID 12473729)
- SIRT3 protein results in increased secretion of Hydrocortisone (PMID 22585829)

Effects on cell and tissue processes:
- Hydrocortisone inhibits the reaction [TNF protein results in increased apoptotic process], in Granulosa Cells, Cells, Cultured (PMID 12054739)
- Hydrocortisone results in increased apoptotic process (PMID 15891023)
- Hydrocortisone results in increased cell population proliferation (PMID 15891023)
- Hydrocortisone promotes the reaction [GCG protein results in increased gluconeogenesis], in Blood (PMID 2185643)
- Hydrocortisone results in increased gluconeogenesis, in Blood (PMID 2185643)
- Hydrocortisone results in increased gluconeogenesis (PMID 12386486)
- [Hydrocortisone co-treated with Epinephrine] inhibits the reaction [GCG protein results in decreased leukocyte chemotaxis], in Neutrophils, Cells, Cultured (PMID 3669109)
- Hydrocortisone results in decreased leukocyte degranulation, in Mast Cells (PMID 20462866)
- Hydrocortisone inhibits the reaction [INS protein results in increased lipid biosynthetic process], in Adipocytes, Cells, Cultured (PMID 3894560)
- Hydrocortisone promotes the reaction [Epinephrine results in increased lipid catabolic process], in Adipose Tissue (PMID 165365)
- Hydrocortisone results in increased lipid catabolic process (PMID 12386486)
- [Epinephrine co-treated with GCG protein] inhibits the reaction [Hydrocortisone results in decreased lymphocyte activation], in Lymphocytes, Cells, Cultured (PMID 3669109)
- Hydrocortisone affects negative regulation of inflammatory response (PMID 3191985)
- [Hydrocortisone co-treated with Epinephrine] inhibits the reaction [GCG protein results in decreased neutrophil activation], in Neutrophils, Cells, Cultured (PMID 3669109)
- Hydrocortisone results in decreased response to oxidative stress, in Mast Cells (PMID 20462866)
